A compound

Properties
* Formula: C49H71N13O10
* Exact mass: 1001.5447
* Mol weight: 1002.17
* Sequence: Ala Arg Val Tyr Ile His Pro Phe
* Type: Peptide
* Organism: Homo sapiens

Pathways
* Renin-angiotensin system (map04614)

Classification
* Bioactive peptides > Cardiovascular peptides > Angiotensin

Name of this compound: Angiotensin A
KEGG compound C20970

Cross-references
* PubChem: 254741429
* ChEBI: 230958
